# (S)-2-chloropropanoate:NADP+ oxidoreductase
KEGG reaction R10418

## Equation
(S)-2-Chloropropanoate + NADP+ <=> 2-Chloroacrylate + NADPH + H+

## Compounds
- NADPH (C00005, C21H30N7O17P3)
- NADP+ (C00006, C21H29N7O17P3)
- H+ (C00080, H)
- (S)-2-Chloropropanoate (C20608, C3H5ClO2)
- 2-Chloroacrylate (C20609, C3H3ClO2)

## Substrate-product pairs
- NADPH / NADP+ (RC00001)
- (S)-2-Chloropropanoate / 2-Chloroacrylate (RC03176)

## Enzymes
- 2-haloacrylate reductase (EC 1.3.1.103)

## Cross-references
- RHEA: 36594
